L-carnitine/gamma-butyrobetaine antiporter (caiT, UniProt P31553)

Organism: Escherichia coli K-12

Function:
Involved in transporter activity. Catalyzes the exchange of L-carnitine for gamma- butyrobetaine and related betaines.

Reactions it takes part in:
probable carnitine transporter => L-carnitine/gamma-butyrobetaine antiporter